A KEGG ortholog group

Pathways
Phagosome (map04145)
Motor proteins (map04814)
Vasopressin-regulated water reabsorption (map04962)
Salmonella infection (map05132)

Diseases
Short-rib thoracic dysplasia (H02157)

Functional classification
KEGG Orthology (KO) > Brite Hierarchies > Protein families: genetic information processing > Chromosome and associated proteins
KEGG Orthology (KO) > Brite Hierarchies > Protein families: signaling and cellular processes > Cilium and associated proteins
KEGG Orthology (KO) > Brite Hierarchies > Protein families: signaling and cellular processes > Cytoskeleton proteins
Chromosome and associated proteins > Eukaryotic type > Centromeric chromatin formation proteins > SAC (spindle assembly checkpoint) factors > Motor proteins > Dynein complex
Cilium and associated proteins > Primary cilia and associated proteins > Dynein and associated proteins
Cytoskeleton proteins > Eukaryotic cytoskeleton proteins > Microtubules > Tubulin-binding proteins > Dyneins

The ortholog described above: dynein cytoplasmic 2 light intermediate chain
KEGG ortholog K10417
Symbol: DYNC2LI

Genes in model organisms
Homo sapiens (human): DYNC2LI1
Mus musculus (house mouse): Dync2li1
Drosophila melanogaster (fruit fly): CG3769
Caenorhabditis elegans (nematode): xbx-1
Rattus norvegicus (rat): Dync2li1
Danio rerio (zebrafish): dync2li1

References
Rana AA et al. Targeted deletion of the novel cytoplasmic dynein mD2LIC disrupts the embryonic organiser, formation of the body axes and specification of ventral cell fates. Development 131:4999-5007 (2004) doi:10.1242/dev.01389
